Possible Homo sapiens genes, matched automatically to the figure's text: NRP2, GATA2, PROX1, HGF, SRC, WIF1, PAX8, DLX2, SMAD7, SPP1

Caption: Schematic representation of NRP2 expression regulation and downstream signaling. a NRP2 expression regulation. The factors regulating the NRP2 expression in physiological and pathological conditions are depicted here. In physiological condition forskolin suppresses, while Prox1, GATA2, and Paxillin upregulates its levels. In cancer, TGFβ upregulates, while Wnt antagonist, Pax8, miRNAs, DLX2 decreases its expression. In ischemia, its levels are found to be elevated where HIF could play a role. b Proposed schematic diagram of NRP2 signaling pathway. NRP2 interacts with different ligand molecules and mediates the downstream signaling cascade. They are necessary for the semaphorin/plexin mediated signaling, while they act as co-receptors for VEGFR, c-Met, PDGFR, FGFR, Integrins, and TGFβ to enhance their signaling. I It interacts with semaphorin and Plexin to regulate axon guidance cues, synaptic transmission, and inhibit tumor progression. II It interacts with the VEGF and promotes angiogenesis, lymphangiogenesis, vasculogenesis and activates ERK/PI3K/p38/Src to promote tumor progression. III It interacts with c-Met/PDGFR/FGFR and promotes tumor progression via ERK/PI3K/p38/Src mechanism. IV It interacts with integrin and via FAK-Ras/MEK-Gli1 pathway to promote tumor progression. V It interacts with TGFβ to promote EMT via SPP1/OPN/Osteopontin and promotes tumor progression via activated Smad signaling. The orange boxes indicate their physiological function and gray boxes indicate their cancer-specific function
Paper: Role of Neuropilin-2-mediated signaling axis in cancer progression and therapy resistance. Ridwan Islam, et al. Cancer Metastasis Rev. 2022 Jul 1 ;41(3):771-787. PMC9247951, F2
Pathway figure: Neuropilin-2-mediated signaling axis in cancer progression and therapy resistance
